MEPE (matrix extracellular phosphoglycoprotein)
Signalling relations curated in SPIKE. Organism: Homo sapiens.

- Interacts with: ABL1 [PMID 17474147]; CRK [PMID 17474147]; NCK1 [PMID 17474147]; SRC [PMID 17474147]; FYN [PMID 17474147]; PIK3R1 [PMID 17474147]; PLCG1 [PMID 17474147]; GRB2 [PMID 17474147]